Reaction: CTP:phosphoglutamine cytidylyltransferase
KEGG reaction R12247

[Equation]
CTP + N5-Phospho-L-glutamine <=> Diphosphate + N5-(Cytidine 5'-diphosphoramidyl)-L-glutamine

[Compounds]
- Diphosphate (C00013, H4P2O7)
- CTP (C00063, C9H16N3O14P3)
- N5-Phospho-L-glutamine (C21785, C5H11N2O6P)
- N5-(Cytidine 5'-diphosphoramidyl)-L-glutamine (C22033, C14H23N5O13P2)

[Substrate-product pairs]
- N5-Phospho-L-glutamine / N5-(Cytidine 5'-diphosphoramidyl)-L-glutamine (RC00002)

[Enzymes]
- L-glutamine-phosphate cytidylyltransferase (EC 2.7.7.103)

[Orthologs]
- L-glutamine-phosphate cytidylyltransferase (K01009)
